2-(glutathion-S-yl)-2-methylbut-3-enoate (cpd33738) in ModelSEED biochemistry

formula C15H21N3O8S, charge -2, mass 403.406; SMILES C=CC(C)(SC[C@H](NC(=O)CC[C@H]([NH3+])C(=O)[O-])C(=O)NCC(=O)[O-])C(=O)[O-]; InChIKey GPWMCZLMCJWORL-KZGJKODISA-L

Synonyms: (2S)-2-azaniumyl-5-({(2R)-3-[(2-carboxylatobut-3-en-2-yl)sulfanyl]-1-[(carboxylatomethyl)amino]-1-oxopropan-2-yl}amino)-5-oxopentanoate; 2-glutathionyl-2-methylbut-3-enoate

MetaCyc CPD-19032; ChEBI 131797

Formed in:
- H2O + 2 NAD + 2-(glutathion-S-yl)-2-methylbut-3-en-1-ol <=> 2 NADH + 3 H+ + 2-(glutathion-S-yl)-2-methylbut-3-enoate (rxn42328, EC 1.1.1.398)
- H2O + NAD + 2-(glutathion-S-yl)-2-methylbut-3-enal => NADH + 2 H+ + 2-(glutathion-S-yl)-2-methylbut-3-enoate (rxn47673)
Consumed in:
- ATP + CoA + Donor-H2 + 2-(glutathion-S-yl)-2-methylbut-3-enoate <=> ADP + Phosphate + GSH + Acceptor + 2-methyl-3-butenoyl-CoA (rxn41450)